Pathway figure: Seventh extracted sub-graph
Paper: Discovering functional gene expression patterns in the metabolic network of Escherichia coli with wavelets transforms. Rainer König, et al. BMC Bioinformatics. 2006;7:119-119. PMC1434775, F5

Caption: Seventh extracted sub-graph. Lysine biosynthesis, degradation (lysine decarboxylase, p-value: 0.16) and charging and modification of its corresponding tRNAs was down-regulated, while degradation of fructoselysine and its further processing into the glycolysis pathway was up-regulated. For box colours see legend of Figure 3.
